Data on one enzyme class from the literature (BRENDA)
Reaction: N-formyl-L-glutamate + H2O = formate + L-glutamate
Substrates and products in Rattus norvegicus: beta-citryl-L-glutamate + H2O => citrate + L-glutamate (at about 30% the rate of formylglutamate hydrolysis) [Miyake 1983]; beta-citryl-L-glutamate + H2O => citrate + L-glutamate (deacylation of beta-citryl-L-glutamate) [Miyake 1983, Asakura 1995]; beta-citryl-L-glutamine + H2O => citrate + L-glutamine (at about 13% the rate of formylglutamate hydrolysis) [Miyake 1983]; substrate specificity [Miyake 1983, Asakura 1995]; little or no activity with N-formyl-L-aspartate, N-formyl-L-glutamine, N-acetyl-L-glutamate, alpha-citryl-L-glutamate, alpha- and beta-citryl-alpha-L-glutamylglutamate [Miyake 1983, Asakura 1995]; little or no activity with N-acetyl-L-glutamate [Miyake 1983, Asakura 1995]; N-acetyl-alpha-L-aspartylglutamate + H2O -> acetate + alpha-L-aspartylglutamate (poor substrate) [Miyake 1983]; N-acetyl-L-aspartate + H2O -> acetate + L-aspartate (poor substrate) [Miyake 1983, Asakura 1995]; N-acetyl-L-methionine + H2O -> acetate + L-methionine (poor substrate) [Miyake 1983]; N-formyl-L-glutamate + H2O -> formate + L-glutamate (best substrate) [Miyake 1983]; beta-citryl-L-glutamate + H2O => citrate + L-glutamate (best substrate, high substrate specificity for beta-citryl-L-glutamate) [Asakura 1995]; beta-citryl-L-glutamine + H2O => citrate + L-glutamine (at about 1/30 of that for beta-citryl-L-glutamate) [Asakura 1995]; no activity with N-acetyl-alpha-aspartylglutamate [Asakura 1995]; N-formyl-L-glutamate + H2O -> formate + L-glutamate (poor substrate) [Asakura 1995]
Metals and ions in Rattus norvegicus: Ca2+ (required for full activity, can replace Mn2+ to some extent) [Miyake 1983, Asakura 1995]; CaCl2 (5 mM: high activation) [Miyake 1983]; Mn2+ (required for full activity) [Miyake 1983, Asakura 1995]; Mn2+ (maximal activity at 0.5-1 mM) [Miyake 1983, Asakura 1995]; MnCl2 (5 mM: most effective activation) [Miyake 1983]; Divalent metal ions (required) [Asakura 1995]; Fe2+ (no activation) [Asakura 1995]; Mg2+ (required for full activity, can replace Mn2+ to some extent) [Asakura 1995]; enzyme is a metalloenzyme [Asakura 1995]; no activation by Ni2+, Zn2+ [Asakura 1995]; no activation by Cu2+ [Asakura 1995]
Activators (+) in Rattus norvegicus: Lubrol Px (enzyme solubilized, activation) [Miyake 1983, Asakura 1995]; sulfhydryl reagent not required [Miyake 1983]; Triton X-100 (enzyme solubilized, activation) [Miyake 1983]
Inhibitors (-) in Rattus norvegicus: adenine (1 mM: about 30% inhibition) [Miyake 1983]; ADP (0.1 mM: about 30% inhibition, 1 mM: about 90% inhibition) [Miyake 1983]; AMP (1 mM: about 30% inhibition) [Miyake 1983]; ATP (0.1 mM: about 40% inhibition, 1 mM: about 95% inhibition; strong competitive inhibition) [Miyake 1983]; citrate (0.1 mM: about 30% inhibition, 1 mM: 90% inhibition; inhibitory activity almost completely counteracted by 6 mM of Mn2+: inhibitory effect attributable to chelation of Mn2+) [Miyake 1983]; CuSO4 (5 mM) [Miyake 1983]; dithiothreitol (5 mM: very slight inhibition) [Miyake 1983]; EDTA [Miyake 1983]; EGTA [Miyake 1983, Asakura 1995]; FeCl3 (5 mM: strong inhibition) [Miyake 1983]; FeSO4 (5 mM) [Miyake 1983]; GDP (1 mM: about 62% inhibition) [Miyake 1983]; glutamate (1 mM: about 12% inhibition) [Miyake 1983]; GMP (0.1 mM: about 16% inhibition, 1 mM: about 83% inhibition) [Miyake 1983]; GTP (0.1 mM: about 66% inhibition, 1 mM: about 98% inhibition; strong competitive inhibition) [Miyake 1983]; guanine (0.1 mM: about 11% inhibition, 1 mM: about 4% inhibition) [Miyake 1983]; MgCl2 (5 mM) [Miyake 1983]; no or very slight inhibition by adenosine, guanosine, cAMP, cGMP, S-adenosyl-L-homocysteine [Miyake 1983]; NiCl2 (5 mM) [Miyake 1983]; nucleotides (strong inhibition) [Miyake 1983, Asakura 1995]; phosphate (1 mM: slight inhibition; activity completely suppressed in phosphate buffer) [Miyake 1983]; S-adenosyl-L-methionine (0.1 mM: about 6% inhibition, 1 mM: about 30% inhibition) [Miyake 1983]; ZnCl2 (5 mM) [Miyake 1983]; AMP (no or slight inhibition) [Asakura 1995]; ATP (0.1 mM: 78% inhibition, 1 mM: 97% inhibition; strong competitive inhibition) [Asakura 1995]; citrate (0.1 mM: 77% inhibition, 1 mM: 98% inhibition) [Asakura 1995]; EDTA (inhibition completely reversed by Mn2+, activity 30% restored by Ca2+ and 13% restored by Mg2+) [Asakura 1995]; glutamate (0.1 mM: 34% inhibition, 1 mM: 81% inhibition) [Asakura 1995]; GMP (no or slight inhibition) [Asakura 1995]; GTP (0.1 mM: 90% inhibition, 1 mM: 99% inhibition; strong competitive inhibition) [Asakura 1995]; L-Quisqualate (0.1 mM: 80% inhibition, 1 mM: 96% inhibition; non-competitive potent inhibitor) [Asakura 1995]; no or very slight inhibition by kinate, N-methyl-D-aspartate [Asakura 1995]; phosphate [Asakura 1995]
KM in Rattus norvegicus: 0.0088 mM for beta-Citryl-L-glutamate [Miyake 1983]; 0.0025 mM for beta-Citryl-L-glutamate [Asakura 1995]
Specific activity in Rattus norvegicus: 0.0192 µmol/min/mg [Asakura 1995]
Localisation in Rattus norvegicus: membrane (localized in particulate fractions) [Miyake 1983, Asakura 1995]; microsome (about 28% of total enzyme activity located in microsomal fractions) [Miyake 1983]; mitochondrion (about 70% of total enzyme activity located in mitochondrial fractions) [Miyake 1983]
Source tissue in Rattus norvegicus: brain (low activity) [Miyake 1983]; heart (moderate activity) [Miyake 1983]; intestine (moderate activity) [Miyake 1983]; kidney (moderate activity) [Miyake 1983]; liver (very low activity) [Miyake 1983]; lung (high activity, about 40% of the level in testis) [Miyake 1983]; tissue distribution, highest activity in testes and lung [Miyake 1983]; skeletal muscle (low activity) [Miyake 1983]; spleen (very low activity) [Miyake 1983]; stomach (low activity) [Miyake 1983]; testis (highest activity) [Miyake 1983]; thymus (low activity) [Miyake 1983]; testis [Asakura 1995]
Post-translational modification in Rattus norvegicus: glycoprotein [Asakura 1995]
Subunits in Rattus norvegicus: multimer (composed of 90000, 100000, 115000 and 130000 Da subunits, SDS-PAGE) [Asakura 1995]
Molecular weight in Rattus norvegicus: 350000 Da (PAGE, after digestion with N-glycosidase F) [Asakura 1995]; 380000 Da (gel filtration) [Asakura 1995]; 420000 Da (PAGE, before digestion with N-glycosidase F) [Asakura 1995]
pH optimum in Rattus norvegicus: 6.8 [Miyake 1983]; pI of about pH 4.3 [Asakura 1995]; 6.5-7 (in the presence of Mn2+) [Asakura 1995]
Temperature optimum in Rattus norvegicus: 37 °C (assay at) [Miyake 1983, Asakura 1995]
Thermal stability in Rattus norvegicus: 50 °C (2 min: 5% loss of activity, 5 min: 10% loss of activity) [Miyake 1983]; 100 °C (boiling, 2 min: 100% loss of activity) [Miyake 1983]
Purification in Rattus norvegicus: partial [Miyake 1983]; solubilized by 0.5% Lubrol PX, most effective detergent [Miyake 1983, Asakura 1995]
Reaction and mechanism in Pseudomonas putida: N-formyl-L-glutamate + H2O = formate + L-glutamate (regulation, induction and catabolite repression of formylglutamate amidohydrolase) [Consevage 1985, Hu 1987]
Natural substrates and products in Pseudomonas putida: N-formyl-L-glutamate + H2O -> formate + L-glutamate (terminal reaction in the five-step pathway for histidine utilization) [Consevage 1985, Hu 1987]
Substrates and products in Pseudomonas putida: substrate specificity [Hu 1987]; little or no activity with N-acetyl-L-glutamate [Hu 1987]
Metals and ions in Pseudomonas putida: Ca2+ (no activation) [Hu 1987]; Co2+ (activation, most effective, 0.8 mM: 4fold activation) [Hu 1987]; Divalent metal ions (activation) [Hu 1987]; Fe2+ (activation below 0.1 mM, slight inhibition above 0.1 mM) [Hu 1987]; Mg2+ (no activation) [Hu 1987]; Mn2+ (no activation) [Hu 1987]; no activation by Cd2+ [Hu 1987]; no activation by Ni2+, Zn2+ [Hu 1987]
Activators (+) in Pseudomonas putida: histidine (induction and activation) [Consevage 1985, Hu 1987]; N-formyl-L-glutamate (induction and activation) [Consevage 1985, Hu 1987]; Urocanate (induction and activation) [Consevage 1985, Hu 1987]
Inhibitors (-) in Pseudomonas putida: Fe2+ (slight inhibition above 0.1 mM, activation below 0.1 mM) [Hu 1987]; N-acetyl-L-glutamate (kinetics, competitive inhibition, Ki: 6 mM) [Hu 1987]; N-acetyl-L-glutamine (slight inhibition) [Hu 1987]; N-formyl-L-aspartate (kinetics, competitive inhibition, Ki: 9 mM) [Hu 1987]
Ki in Pseudomonas putida: 6 mM for N-acetyl-L-glutamate (kinetics, competitive inhibition) [Hu 1987]; 9 mM for N-formyl-L-aspartate (kinetics, competitive inhibition) [Hu 1987]
KM in Pseudomonas putida: 14 mM for N-formyl-L-glutamate [Hu 1987]
Specific activity in Pseudomonas putida: 100 µmol/min/mg (in the presence of 5 mM substrate, N-formyl-L-glutamate, and 0.8 mM CoCl2, 30°C) [Hu 1987]; 380 µmol/min/mg (calculated specific activity, with saturating substrate) [Hu 1987]
Localisation in Pseudomonas putida: cytosol (present in soluble fractions) [Hu 1987]
Subunits in Pseudomonas putida: monomer (1 * 50000, SDS-PAGE) [Hu 1987]
Molecular weight in Pseudomonas putida: 50000 Da (1 * 50000, SDS-PAGE) [Hu 1987]; 52000 Da (gel filtration) [Hu 1987]
pH optimum in Pseudomonas putida: 7-8 (maximally active at) [Hu 1987]; 7.5 (assay at) [Hu 1987]; 7.5 (100 mM potassium phosphate buffer) [Hu 1987]
pH range in Pseudomonas putida: 6.6-8.5 (more than 65% of maximal activity between pH 6.6 and 8.5) [Hu 1987]
Temperature optimum in Pseudomonas putida: 30 °C (assay at) [Hu 1987]
Storage in Pseudomonas putida: -70°C [Hu 1987]
Cloning in Pseudomonas putida: expression in Escherichia coli RDP210 [Consevage 1985]; hutG , formylglutamate amidohydrolase gene, subcloned on a multicopy plasmid in Escherichia coli [Hu 1987]; hutG, formylglutamate amidohydrolase gene, expressed in Escherichia coli RDP145 [Hu 1987]
Purification in Pseudomonas putida: from recombinant Escherichia coli strain RDP145, pLH4 [Hu 1987]
Substrates and products in Rattus norvegicus Wistar: beta-citryl-L-glutamate + H2O => citrate + L-glutamate (at about 30% the rate of formylglutamate hydrolysis) [Miyake 1983]; substrate specificity [Miyake 1983, Asakura 1995]; little or no activity with N-formyl-L-aspartate, N-formyl-L-glutamine, N-acetyl-L-glutamate, alpha-citryl-L-glutamate, alpha- and beta-citryl-alpha-L-glutamylglutamate [Miyake 1983, Asakura 1995]; little or no activity with N-acetyl-L-glutamate [Miyake 1983, Asakura 1995]; N-formyl-L-glutamate + H2O -> formate + L-glutamate (best substrate) [Miyake 1983]; no activity with N-acetyl-alpha-aspartylglutamate [Asakura 1995]; N-formyl-L-glutamate + H2O -> formate + L-glutamate (poor substrate) [Asakura 1995]
Natural substrates and products in Pseudomonas spp.: N-formyl-L-glutamate + H2O -> formate + L-glutamate (terminal reaction in the five-step pathway for histidine utilization) [Consevage 1985, Hu 1987]

Enzyme: EC 3.5.1.68: N-formylglutamate deformylase.
Class: Hydrolases > Acting on carbon-nitrogen bonds, other than peptide bonds > In linear amides
Synonyms: amidase, beta-citrylglutamate, beta-CGHE, beta-citryl-L-glutamate amidase, beta-citryl-L-glutamate amidohydrolase, beta-citryl-L-glutamate hydrolase, beta-citryl-L-glutamate-hydrolysing enzyme, beta-citryl-L-glutamate-hydrolyzing enzyme, beta-citrylglutamate amidase, beta-citrylglutamate amidohydrolase, citrylglutamate amidohydrolase, citrylglutamate-hydrolysing enzyme, deformylase, formylglutamate, FG hydrolase, FGase, formylglutamate amidohydrolase, formylglutamate deformylase, formylglutamate hydrolase, hydrolase, N-formylglutamate, N-formylglutamate hydrolase
BRENDA pathways: histidine metabolism
KEGG pathways: Alanine, aspartate and glutamate metabolism; Glyoxylate and dicarboxylate metabolism; Histidine metabolism
MetaCyc pathways: L-histidine degradation II
Protein in Rattus norvegicus: Wistar [Miyake 1983, Asakura 1995]
Protein in Pseudomonas putida: ATCC 12633 [Consevage 1985]; wild-type strain PRS1, ATCC 12633 and several mutants [Hu 1987]
Protein in Rattus norvegicus Wistar: Wistar [Miyake 1983, Asakura 1995]
Protein in Pseudomonas spp.: studied in [Consevage 1985]; present in all species of Pseudomonas studied [Hu 1987]

References:
[Consevage 1985] Consevage, M.W.; Porter, R.D.; Phillips, A.T. Cloning and expression in Escherichia coli of histidine utilization genes from Pseudomonas putida (1985), J. Bacteriol., 162, 138-146.
[Miyake 1983] Miyake, M; Innami, T; Kakimoto, Y. A beta-citryl-L-glutamate-hydrolysing enzyme in rat testes (1983), Biochim. Biophys. Acta, 760, 206-214.
[Asakura 1995] Asakura, M; Nagahashi, Y.; Hamada, M.; Kawai, M.; Kadobayashi, K.; Narahara, M.; Nakagawa, S.; Kawai, Y.; Hama, T.; Miyake, M. Purification and properties of beta-citryl-L-glutamate-hydrolysing enzyme from rat testis particulate (1995), Biochim. Biophys. Acta, 1250, 35-42.
[Hu 1987] Hu, L.; Mulfinger, L.M.; Phillips, A.T. Purification and properties of formylglutamate amidohydrolase from Pseudomonas putida (1987), J. Bacteriol., 169, 4696-4702.